fexofenadine
Canis lupus familiaris, Comparative Toxicogenomics Database, MeSH C093230

Interactions in context:
- ABCB1 protein results in decreased uptake of fexofenadine (PMID 18299336)
